A lipid-related gene of Mus musculus (LIPID MAPS Proteome Database).

GO function: sialyltransferase activity (IEA)
GO process: protein glycosylation (IEA)
GO component: Golgi apparatus (IEA); integral component of membrane (IEA)
Domains: Glycosyl transferase, family 29

The entry described above is St6galnac4, ST6 (alpha-N-acetyl-neuraminyl-2,3-beta-galactosyl-1,3)-N-acetylgalactosaminide alpha-2,6-sialyltransferase 4 (Mus musculus).